DEAL_NON-HAIR-CELL_UP
Arabidopsis thaliana, PlantGSEA

Up--related to figure 2. Cell type-enriched genes in non-hair cell genes. (Table S1 PubmedID:20627084)

Collection: Literature

Genes (105):
AGP30, ANL2, AT1G06320, AT1G10120, AT1G23650, AT1G29600, AT1G31950, AT1G66800, AT1G68330, AT1G73120, AT1G76240, AT1G76640, AT2G11570, AT2G19660, AT2G26370, AT2G26695, AT2G27430, AT2G28050, AT2G34170, AT2G37700, AT2G42560, AT2G43880, AT3G01516, AT3G05150, AT3G06840,
AT3G06868, AT3G06870, AT3G06890, AT3G09280, AT3G10720, AT3G11385, AT3G12710, AT3G12900, AT3G15111, AT3G17580, AT3G18360, AT3G21680, AT3G23470, AT3G27416, AT3G30222, AT3G43960, AT3G46086, AT3G46270, AT3G46280, AT3G48298, AT3G49130, AT3G49550, AT3G50640, AT3G61280, AT3G61930,
AT3G62510, AT4G03292, AT4G04990, AT4G09465, AT4G11610, AT4G17680, AT4G19370, AT4G25250, AT4G28940, AT4G30380, AT5G02000, AT5G04970, AT5G14020, AT5G19100, AT5G19340, AT5G46295, AT5G49100, ATCSLB05, ATL4, ATMPK13, BZIP61, CCR2, CKX4, CYP716A2, DXPS1,
FRO2, FRU, GATA2, GATA4, GL2, HTA4, IQD19, IRT1, LBD13, LBD15, LCR43, LEP, LNG1, LNG2, LRL2, MAKR1, MYB10, NAC075, NLM1, NPY2, PEN3, PME31, scpl16, SCRL20, SUVH5,
TSC10B, WAG2, WNK3, XPL1, YUC3
